ATR-ATRIP DNA damage-sensing kinase complex
Organism: Drosophila melanogaster
Complex Portal accession: CPX-26456
Also called: rad3-rad26 complex

Master regulator of the DNA damage response controlling a signaling cascade required for the maintenance of genomic integrity. Activated by RPA complex-coated single-stranded DNA at the site of DNA double-strand breaks and stalled replication forks. Appears to control the production of an adequate and balanced pool of deoxyribonucleotides and maintain replication fork stability.

Gene Ontology: regulation of double-strand break repair (GO:2000779); nucleus (GO:0005634); protein serine/threonine kinase activity (GO:0004674); ATR-ATRIP complex (GO:0070310)

Components:
mus304 (ATR-interacting protein mus304, UniProt Q9VVN4)
mei-41 (Serine/threonine-protein kinase ATR, UniProt Q9VXG8)

EC: 2.7.11.1
Rhea reactions: RHEA:46608, RHEA:17989
Evidence: biological system reconstruction evidence based on inference from background scientific knowledge used in manual assertion (ECO:0005547)
References: PMID 11721054, PMID 14729967